Reaction: 1,2-Diacyl-sn-glycerol (1-(9Z)-octadecenoyl,2-(9Z)-hexadecenoyl, 18:1(9Z)/16:1(9Z)) (MNXM147343) + phosphate (MNXM9) = 1-(9Z)-octadecenoyl,2-(9Z)-hexadecenoyl-sn-glycerol 3-phosphate (MNXM147356) + H2O (WATER)
Not balanced or not checked.
Compounds:
- 1,2-Diacyl-sn-glycerol (1-(9Z)-octadecenoyl,2-(9Z)-hexadecenoyl, 18:1(9Z)/16:1(9Z)) (MNXM147343; biggM:12dgr1819Z1619Z)
- phosphate (MNXM9; chebi:43474), HO4P, charge -2, SMILES [H]OP(=O)([O-])[O-]
- 1-(9Z)-octadecenoyl,2-(9Z)-hexadecenoyl-sn-glycerol 3-phosphate (MNXM147356; biggM:pa1819Z1619Z)
- H2O (WATER; mnx:WATER), H2O, charge 0, SMILES [H]O[H]

The same reaction in each source database:
- BiGG: 1,2-Diacyl-sn-glycerol (1-(9Z)-octadecenoyl,2-(9Z)-hexadecenoyl, 18:1(9Z)/16:1(9Z)) + Phosphate = H2O H2O + 1-(9Z)-octadecenoyl,2-(9Z)-hexadecenoyl-sn-glycerol 3-phosphate
- BiGG: Phosphate + 1,2-Diacyl-sn-glycerol (1-(9Z)-octadecenoyl,2-(9Z)-hexadecenoyl, 18:1(9Z)/16:1(9Z)) = H2O H2O + 1-(9Z)-octadecenoyl,2-(9Z)-hexadecenoyl-sn-glycerol 3-phosphate
- ModelSEED: H2O + 1-(9Z)-octadecenoyl,2-(9Z)-hexadecenoyl-sn-glycerol 3-phosphate = Phosphate + 1,2-Diacyl-sn-glycerol (1-(9Z)-octadecenoyl,2-(9Z)-hexadecenoyl, 18:1(9Z)/16:1(9Z))

Names: Phosphatidate phosphatase (18:1(9Z)/16:1(9Z)); Phosphatidate phosphatase(18:1(9Z)/16:1(9Z)); phosphatidate phosphatase (18:1(9Z)/16:1(9Z)); R_PAPA1819Z1619Zh

Source identifiers: BiGG PAPA1819Z1619Zh, BiGG PAPA_OLE_HDE, ModelSEED rxn35006
MetaNetX MNXR102360
